Ortholog: osomolarity two-component system, response regulator SSK1
KEGG ortholog K11233
Symbol: SSK1

[Pathways]
- Two-component system (map02020)
- MAPK signaling pathway - yeast (map04011)
- Mitophagy - yeast (map04139)

[Functional classification]
- KEGG Orthology (KO) > Brite Hierarchies > Protein families: signaling and cellular processes > Two-component system
- Two-component system > Other families > SLN1-YPD1-SSK1/SKN7 (osmosensing)

[Genes in model organisms]
- Saccharomyces cerevisiae (budding yeast): SSK1
- Schizosaccharomyces pombe (fission yeast): mcs4

[Cross-references]
- COG: COG0784 COG0745
- GO: 0000156

[References]
- Maeda T et al. A two-component system that regulates an osmosensing MAP kinase cascade in yeast. Nature 369:242-5 (1994) PMID:8183345 [S.cerevisiae]
- Li S et al. The yeast histidine protein kinase, Sln1p, mediates phosphotransfer to two response regulators, Ssk1p and Skn7p. EMBO J 17:6952-62 (1998) PMID:9843501
- Janiak-Spens F et al. Novel role for an HPt domain in stabilizing the phosphorylated state of a response regulator domain. J Bacteriol 182:6673-8 (2000) doi:10.1128/JB.182.23.6673-6678.2000
